STX11-VAMP8 SNARE complex
Type: complex
Organism: Homo sapiens
Identifier: SIGNOR-C273
Members: STX11, STXBP2, VAMP8

Curated causal relations that act on it:
COG tethering complex (complex: COG7, COG2, COG1, COG3, COG8, COG4, COG5, COG6) up-regulates the activity of STX11-VAMP8 SNARE complex (complex) by binding.
  Evidence (PMID 23378023; Homo sapiens): Multisubunit tethering complexes (MTCs) positively regulate vesicular fusion by as yet unclear mechanism. In this study we provide evidence that the MTC COG enhances the assembly of fusogenic Golgi SNARE complexes and concomitantly prevents nonfusogenic tSNARE interactions. This capability is possibly mediated by multiple direct interactions of COG subunits and specific Golgi SNAREs and SM (Sec1/Munc18) proteins.

STX11 (Syntaxin-11) is a component of STX11-VAMP8 SNARE complex (complex).
  Evidence (PMID 22767500; Homo sapiens, blood platelet): Coimmunoprecipitation experiments showed that syntaxin-11 can form SNARE complexes with both VAMP-8 and SNAP-23.

STXBP2 (Syntaxin-binding protein 2) is a component of STX11-VAMP8 SNARE complex (complex).
  Evidence (PMID 22767500; Homo sapiens, blood platelet): Coimmunoprecipitation experiments showed that syntaxin-11 can form SNARE complexes with both VAMP-8 and SNAP-23.

VAMP8 (Vesicle-associated membrane protein 8) is a component of STX11-VAMP8 SNARE complex (complex).
  Evidence (PMID 22767500; Homo sapiens, blood platelet): Coimmunoprecipitation experiments showed that syntaxin-11 can form SNARE complexes with both VAMP-8 and SNAP-23.